Sodium Fluoride
Lymnaea stagnalis, Comparative Toxicogenomics Database, MeSH D012969

Effects on cell and tissue processes:
- Sodium Fluoride results in decreased associative learning, in Ganglia, Invertebrate (PMID 35907516)
- [Sodium Fluoride results in decreased associative learning] which results in decreased positive regulation of gene expression, in Ganglia, Invertebrate (PMID 35907516)
- [[Sodium Fluoride results in decreased associative learning] which results in decreased positive regulation of gene expression] which affects the expression of CREB1 mRNA, in Ganglia, Invertebrate (PMID 35907516)
- [[Sodium Fluoride results in decreased associative learning] which results in decreased positive regulation of gene expression] which affects the expression of GRIN1 mRNA, in Ganglia, Invertebrate (PMID 35907516)
- [[Sodium Fluoride results in decreased associative learning] which results in decreased positive regulation of gene expression] which affects the expression of HSP70 mRNA, in Ganglia, Invertebrate (PMID 35907516)
